NNK to DNA adducts
KEGG network element N01382, Homo sapiens
Type: Env factor

[Definition]
NNK -- (AKR1C2,CBR1,HSD11B1) >> (CYP2A6,CYP2A13) -> C19580 -> C19581 == DNA

[Steps]
(1) NNK (4-(N-Nitrosomethylamino)-1-(3-pyridyl)-1-butanone) is converted or moved to C19580 (alpha-[3-[(Hydroxymethyl)nitrosoamino]propyl]-3-pyridinemethanol) by (AKR1C2,CBR1,HSD11B1), then (CYP2A6,CYP2A13).
(2) C19580 leads to C19581 (alpha-[3-(Nitrosoamino)propyl]-3-pyridinemethanol).
(3) C19581 forms a complex with DNA.

[Perturbants]
* C16453 (NNK)  4-(N-Nitrosomethylamino)-1-(3-pyridyl)-1-butanone

[Metabolites]
* alpha-[3-[(Hydroxymethyl)nitrosoamino]propyl]-3-pyridinemethanol (C19580)
* alpha-[3-(Nitrosoamino)propyl]-3-pyridinemethanol (C19581)
* DNA (C00039)

[Genes]
* AKR1C2; aldo-keto reductase family 1 member C2 (GeneID 1646)
* CBR1; carbonyl reductase 1 (GeneID 873)
* HSD11B1; hydroxysteroid 11-beta dehydrogenase 1 (GeneID 3290)
* CYP2A6; cytochrome P450 family 2 subfamily A member 6 (GeneID 1548)
* CYP2A13; cytochrome P450 family 2 subfamily A member 13 (GeneID 1553)

[Network maps]
* DNA adduct formation (cancer) (nt06250)

[Pathways]
* Chemical carcinogenesis - DNA adducts (hsa05204)

[Diseases]
* Non-small cell lung cancer (H00014)
* Small cell lung cancer (H00013)

[References]
* Chiang HC et al. Metabolic effects of CYP2A6 and CYP2A13 on 4-(methylnitrosamino)-1-(3-pyridyl)-1-butanone (NNK)-induced gene mutation--a mammalian cell-based mutagenesis approach. Toxicol Appl Pharmacol 253:145-52 (2011) doi:10.1016/j.taap.2011.03.022
* Bhat SH et al. A new liquid chromatography/mass spectrometry method for 4-(methylnitrosamino)-1-(3-pyridyl)-1-butanol (NNAL) in urine. Rapid Commun Mass Spectrom 25:115-21 (2011) doi:10.1002/rcm.4824
